Reaction catalysed:
- (2E,6E,10E)-geranylgeranyl diphosphate = casbene + diphosphate
Rhea reactions: (2E,6E,10E)-geranylgeranyl diphosphate = casbene + diphosphate (RHEA:14901)
Cofactors recorded on its proteins: Mg(2+) (1)

Swiss-Prot proteins (1 in 1 organisms):
- Ricinus communis (Castor bean): RCOM_1574350 (P59287)

This is EC 4.2.3.8, casbene synthase.
Other names: casbene synthetase
Class: Lyases (EC 4.-.-.-) > Carbon-oxygen lyases (EC 4.2.-.-) > Acting on phosphates (EC 4.2.3.-)
Comments:
- The enzyme from castor bean (Ricinus communis) produces the antifungal diterpene casbene.
- Formerly EC 4.6.1.7.
